# HSC/MPP
Organism: Homo sapiens
Source: CellTypist, cell subtype

Members (7):
AVP, CD34, CRHBP, CTAG2, SOST, SPINK2, TRBV11-3